Potential mechanism for active DNA methylation involving TET-mediated oxidation of 5mC, followed by TDG initiated BER pathway via recognition of 5hmC and 5fC (AP is an abasic site) (adapted from ())
Epigenetic changes in the progression of Alzheimer’s disease. M. A. Bradley-Whitman, et al. Mech Ageing Dev. ;134(10):10.1016/j.mad.2013.08.005. PMC3857018, F1

Possible Homo sapiens genes, matched automatically to the figure's text: TET3, TET1, TET2, TDG
Possible Mus musculus genes, matched automatically to the figure's text: Tet3, Tet1, Tet2, Tdg, ap
